A KEGG module

## Reaction steps
(1) L-Fucose => L-Fucose 1-phosphate. ATP + L-Fucose <=> ADP + L-Fucose 1-phosphate (R03161, EC 2.7.1.52); catalysed by fucokinase (FUK, K05305), fucokinase / fucose-1-phosphate guanylyltransferase (FKGP, fkp, K25314), arabinokinase / fucokinase / arabinose-1-phosphate guanylyltransferase / fucose-1-phosphate guanylyltransferase (AFKP80, K25315). Genes: human FCSK; Arabidopsis FKGP.
(2) L-Fucose 1-phosphate => GDP-L-fucose. GTP + L-Fucose 1-phosphate <=> Diphosphate + GDP-L-fucose (R01951, EC 2.7.7.30); catalysed by fucose-1-phosphate guanylyltransferase (FPGT, K00976), fucokinase / fucose-1-phosphate guanylyltransferase (FKGP, fkp, K25314), arabinokinase / fucokinase / arabinose-1-phosphate guanylyltransferase / fucose-1-phosphate guanylyltransferase (AFKP80, K25315). Genes: human FPGT; Arabidopsis FKGP.

## Required orthologs, block by block
(1) [fucokinase (FUK, K05305), then fucose-1-phosphate guanylyltransferase (FPGT, K00976)] or fucokinase / fucose-1-phosphate guanylyltransferase (FKGP, fkp, K25314) or arabinokinase / fucokinase / arabinose-1-phosphate guanylyltransferase / fucose-1-phosphate guanylyltransferase (AFKP80, K25315)

## Logical definition
(K05305 K00976),K25314,K25315

This module is GDP-L-Fuc biosynthesis, L-Fuc => GDP-L-Fuc.
KEGG module M01001
Type: Pathway module

## Pathways
* Amino sugar and nucleotide sugar metabolism (map00520)
* Metabolic pathways (map01100)
* Biosynthesis of nucleotide sugars (map01250)
